MNXR133552: exo-(1->4)-alpha-D-glucan lyase

Reaction: 1,5-anhydro-D-fructose (MNXM1060) + fluoride (MNXM1092965) + H(+) (MNXM1) = alpha-D-Glucopyranosyl fluoride (MNXM166953)
Mass and charge balanced.
Compounds:
- 1,5-anhydro-D-fructose (MNXM1060; chebi:16715), C6H10O5, charge 0, SMILES O=C1CO[C@H](CO)[C@@H](O)[C@@H]1O
- fluoride (MNXM1092965; chebi:17051), F, charge -1, SMILES [F-]
- H(+) (MNXM1; mnx:PROTON), H, charge 1, SMILES [H+]
- alpha-D-Glucopyranosyl fluoride (MNXM166953; sabiorkM:23040), C6H11FO5, charge 0, SMILES OC[C@H]1OC(F)[C@H](O)[C@@H](O)[C@@H]1O
EC numbers: 4.2.2.13 (exo-(1->4)-alpha-D-glucan lyase)

The same reaction in each source database:
- SABIO-RK 7926: alpha-D-Glucopyranosyl fluoride = F- + 1,5-Anhydro-D-fructose
